MNXR199326: reaction in the MetaNetX namespace

Reaction: adenosylcob(III)inamide phosphate (MNXM1104880) + adenosine (MNXM1105760) = Coalpha-[alpha-(adenin-7-yl)]-Cobeta-adenosylcobamide (MNXM160653) + H2O (WATER)
Mass and charge balanced.
Compounds:
- adenosylcob(III)inamide phosphate (MNXM1104880; chebi:58502), C58H83CoN16O14P, charge -1, SMILES CC1=C2N3[C@H]([C@H](CC(N)=O)[C@@]2(C)CCC(=O)NC[C@@H](C)OP(=O)([O-])[O-])[C@]2(C)[N+]4=C(C(C)=C5[N+]6=C(C=C7[N+](=C1[C@@H](CCC(N)=O)C7(C)C)[Co-2]364C[C@H]1O[C@@H](N3C=NC4=C3N=CN=C4N)[C@H](O)[C@@H]1O)[C@@H](CCC(N)=O)[C@]5(C)CC(N)=O)[C@@H](CCC(N)=O)[C@]2(C)CC(N)=O
- adenosine (MNXM1105760; chebi:16335), C10H13N5O4, charge 0, SMILES NC1=NC=NC2=C1N=CN2[C@@H]1O[C@H](CO)[C@@H](O)[C@H]1O
- Coalpha-[alpha-(adenin-7-yl)]-Cobeta-adenosylcobamide (MNXM160653; seedM:cpd33274), C68H94CoN21O17P, charge -1, SMILES CC1=C2N3C(=C(CCC(N)=O)[C@]2(C)CC(N)=O)C=C2[N+]4=C(C(C)=C5N6[C@@H]7[C@H](CC(N)=O)[C@]5(C)CCC(=O)NC[C@@H](C)OP(=O)([O-])O[C@H]5[C@@H](O)[C@H](O[C@@H]5CO)[N+]5=CN(C8=NC=NC(N)=C85)[Co-3]364(C[C@H]3O[C@@H](N4C=NC5=C(N)N=CN=C54)[C@H](O)[C@@H]3O)[N+]3=C1[C@@H](CCC(N)=O)[C@](C)(CC(N)=O)[C@]73C)[C@@H](CCC(N)=O)C2(C)C
- H2O (WATER; mnx:WATER), H2O, charge 0, SMILES [H]O[H]
EC numbers: 3.1.3.M12

The same reaction in each source database:
- MetaCyc RXN-22470: Coalpha-[alpha-(adenin-7-yl)]-Cobeta-adenosylcobamide + H2O => adenosyl-cobinamide phosphate + adenosine + H+
